# infigratinib
Type: synthetic organic, approved drug

Targets:
1. fibroblast growth factor receptor 1 [FGFR1] (inhibitor, inhibition; pIC50 9.1; human; PMID 21936542)
2. fibroblast growth factor receptor 2 [FGFR2] (inhibitor, inhibition; pIC50 8.9; human; PMID 21936542)
3. fibroblast growth factor receptor 3 [FGFR3] (inhibitor, inhibition; pIC50 9.0; human; PMID 21936542)
4. fibroblast growth factor receptor 4 [FGFR4] (inhibitor, inhibition; pIC50 7.2; human; PMID 21936542)
5. kinase insert domain receptor [KDR] (inhibitor, inhibition; pIC50 6.7; human; PMID 21936542)